Data on one enzyme class from the literature (BRENDA) (part 4 of 14)
Reaction: Narrow endopeptidase specificity. Cleaves Pro-Leu-Ala-Gln-Ala-/-Val-Arg-Ser-Ser-Ser in the membrane-bound, 26-kDa form of tumor necrosis factor alpha (TNFalpha). Similarly cleaves other membrane-anchored, cell-surface proteins to 'shed' the extracellular domains
Inhibitors (-) in Homo sapiens: 4-([[4-(but-2-yn-1-yloxy)phenyl]sulfonyl]methyl)-1-[(3,5-dichloropyridin-4-yl)carbonyl]-N-hydroxypiperidine-4-carboxamide [Condon 2007]; 4-([[4-(but-2-yn-1-yloxy)phenyl]sulfonyl]methyl)-1-[(3,5-dichloropyridin-4-yl)methyl]-N-hydroxypiperidine-4-carboxamide [Condon 2007]; 4-([[4-(but-2-yn-1-yloxy)phenyl]sulfonyl]methyl)-1-[(3,5-dimethyl-1H-pyrazol-4-yl)sulfonyl]-N-hydroxypiperidine-4-carboxamide [Condon 2007]; 4-([[4-(but-2-yn-1-yloxy)phenyl]sulfonyl]methyl)-1-[(3,5-dimethylisoxazol-4-yl)sulfonyl]-N-hydroxypiperidine-4-carboxamide [Condon 2007]; 4-([[4-(but-2-yn-1-yloxy)phenyl]sulfonyl]methyl)-1-[(5-chlorothiophen-2-yl)sulfonyl]-N-hydroxypiperidine-4-carboxamide [Condon 2007]; 4-([[4-(but-2-yn-1-yloxy)phenyl]sulfonyl]methyl)-N-hydroxy-1-(morpholin-4-ylsulfonyl)piperidine-4-carboxamide [Condon 2007]; 4-([[4-(but-2-yn-1-yloxy)phenyl]sulfonyl]methyl)-N-hydroxy-1-(piperidin-1-ylsulfonyl)piperidine-4-carboxamide [Condon 2007]; 4-([[4-(but-2-yn-1-yloxy)phenyl]sulfonyl]methyl)-N-hydroxy-1-(pyrrolidin-1-ylsulfonyl)piperidine-4-carboxamide [Condon 2007]; 4-([[4-(but-2-yn-1-yloxy)phenyl]sulfonyl]methyl)-N-hydroxy-1-pyridin-2-ylpiperidine-4-carboxamide [Condon 2007]; 4-([[4-(but-2-yn-1-yloxy)phenyl]sulfonyl]methyl)-N-hydroxy-1-pyridin-4-ylpiperidine-4-carboxamide [Condon 2007]; 4-([[4-(but-2-yn-1-yloxy)phenyl]sulfonyl]methyl)-N-hydroxy-1-[(2-methyl-1H-imidazol-4-yl)sulfonyl]piperidine-4-carboxamide [Condon 2007]; 4-([[4-(but-2-yn-1-yloxy)phenyl]sulfonyl]methyl)-N-hydroxy-1-[[(2R)-2-(hydroxymethyl)pyrrolidin-1-yl]sulfonyl]piperidine-4-carboxamide [Condon 2007]; 4-([[4-(but-2-yn-1-yloxy)phenyl]sulfonyl]methyl)-N-hydroxy-1-[[(2S)-2-(methoxymethyl)pyrrolidin-1-yl]sulfonyl]piperidine-4-carboxamide [Condon 2007]; cyclohexyl 4-([[4-(but-2-yn-1-yloxy)phenyl]sulfonyl]methyl)-4-(hydroxycarbamoyl)piperidine-1-sulfinate [Condon 2007]; cyclohexylmethyl 4-([[4-(but-2-yn-1-yloxy)phenyl]sulfonyl]methyl)-4-(hydroxycarbamoyl)piperidine-1-sulfinate [Condon 2007]; cyclopentyl 4-([[4-(but-2-yn-1-yloxy)phenyl]sulfonyl]methyl)-4-(hydroxycarbamoyl)piperidine-1-sulfinate [Condon 2007]; cyclopropyl 4-([[4-(but-2-yn-1-yloxy)phenyl]sulfonyl]methyl)-4-(hydroxycarbamoyl)piperidine-1-sulfinate [Condon 2007]; pyridin-4-ylmethyl 4-([[4-(but-2-yn-1-yloxy)phenyl]sulfonyl]methyl)-4-(hydroxycarbamoyl)piperidine-1-sulfinate [Condon 2007]; tert-butyl 4-([[4-(but-2-yn-1-yloxy)phenyl]sulfonyl]methyl)-4-(hydroxycarbamoyl)piperidine-1-sulfinate [Condon 2007]; endothelial protein C receptor shedding is not influenced by DMSO, TIMP-1 or TIMP-2 [Qu 2007]
Inhibitors (-) in Homo sapiens: TNF-alpha proteinase inhibitor (0.00005 mM) [Qu 2007]; JMV 390 [Ingram 2006]; TAPI-2 [Ingram 2006]; (1R,2S)-1-(3-fluoro-4-[[2-(1-methyl-1H-pyrazol-5-yl)quinolin-4-yl]methoxy]benzyl)-N2-hydroxycyclopropane-1,2-dicarboxamide [Mazzola 2008]; (1R,2S)-1-(3-fluoro-4-[[2-(methylamino)quinolin-4-yl]methoxy]benzyl)-N2-hydroxycyclopropane-1,2-dicarboxamide [Mazzola 2008]; (1R,2S)-1-[3-fluoro-4-[(2-morpholin-4-ylquinolin-4-yl)methoxy]benzyl]-N2-hydroxycyclopropane-1,2-dicarboxamide [Mazzola 2008]; (1R,2S)-1-[3-fluoro-4-[(2-phenylquinolin-4-yl)methoxy]benzyl]-N2-hydroxy-N1,N1-dimethylcyclopropane-1,2-dicarboxamide [Mazzola 2008]; (1R,2S)-1-[3-fluoro-4-[(2-phenylquinolin-4-yl)methoxy]benzyl]-N2-hydroxycyclopropane-1,2-dicarboxamide [Mazzola 2008]; (1R,2S)-1-[3-fluoro-4-[(2-pyridin-3-ylquinolin-4-yl)methoxy]benzyl]-N2-hydroxycyclopropane-1,2-dicarboxamide [Mazzola 2008]; (1R,2S)-1-[3-fluoro-4-[(2-pyrrolidin-1-ylquinolin-4-yl)methoxy]benzyl]-N2-hydroxycyclopropane-1,2-dicarboxamide [Mazzola 2008]; (1R,2S)-1-[4-[(2-ethylquinolin-4-yl)methoxy]benzyl]-N2-hydroxycyclopropane-1,2-dicarboxamide [Mazzola 2008]; (1R,2S)-N2-hydroxy-1-[4-[(2-methylquinolin-4-yl)methoxy]benzyl]cyclopropane-1,2-dicarboxamide [Mazzola 2008, Zhu 2008]; (1R,2S)-N2-hydroxy-1-[4-[(2-phenylquinolin-4-yl)methoxy]benzyl]-N1-(piperidin-4-ylmethyl)cyclopropane-1,2-dicarboxamide [Mazzola 2008]; (1R,2S)-N2-hydroxy-1-[4-[(2-phenylquinolin-4-yl)methoxy]benzyl]cyclopropane-1,2-dicarboxamide [Mazzola 2008]; (1R,2S)-N2-hydroxy-N1,N1-dimethyl-1-[4-[(2-phenylquinolin-4-yl)methoxy]benzyl]cyclopropane-1,2-dicarboxamide [Mazzola 2008]; (1S,2R)-2-[[(3R)-3-(dimethylamino)pyrrolidin-1-yl]carbonyl]-N-hydroxy-2-[4-[(2-phenylquinolin-4-yl)methoxy]benzyl]cyclopropanecarboxamide [Mazzola 2008]; (1S,2R)-2-[[(3S)-3-(dimethylamino)pyrrolidin-1-yl]carbonyl]-N-hydroxy-2-[4-[(2-phenylquinolin-4-yl)methoxy]benzyl]cyclopropanecarboxamide [Mazzola 2008]; (1S,2R)-N-hydroxy-2-[[(2S)-2-(hydroxymethyl)pyrrolidin-1-yl]carbonyl]-2-[4-[(2-phenylquinolin-4-yl)methoxy]benzyl]cyclopropanecarboxamide [Mazzola 2008]; (1S,2R)-N-hydroxy-2-[[(3S)-3-hydroxypyrrolidin-1-yl]carbonyl]-2-[4-[(2-phenylquinolin-4-yl)methoxy]benzyl]cyclopropanecarboxamide [Mazzola 2008]; (1S,2S)-2-((S)-cyano(4-((2-phenylquinolin-4-yl)methoxy)phenyl)methyl)-N-hydroxycyclopropanecarboxamide [Mazzola 2008]; ethyl (1R,2S)-1-[3-bromo-4-[(2-methylquinolin-4-yl)methoxy]benzyl]-2-(hydroxycarbamoyl)cyclopropanecarboxylate [Mazzola 2008]; ethyl (1R,2S)-1-[3-chloro-4-[(2-methylquinolin-4-yl)methoxy]benzyl]-2-(hydroxycarbamoyl)cyclopropanecarboxylate [Mazzola 2008]
Inhibitors (-) in Homo sapiens: ethyl (1R,2S)-1-[3-fluoro-4-[(2-methylquinolin-4-yl)methoxy]benzyl]-2-(hydroxycarbamoyl)cyclopropanecarboxylate [Mazzola 2008]; ethyl (1R,2S)-1-[4-[(2-ethylquinolin-4-yl)methoxy]benzyl]-2-(hydroxycarbamoyl)cyclopropanecarboxylate [Mazzola 2008]; ethyl (1R,2S)-2-(hydroxycarbamoyl)-1-(4-[[2-(2-methylpropyl)quinolin-4-yl]methoxy]benzyl)cyclopropanecarboxylate [Mazzola 2008]; ethyl (1R,2S)-2-(hydroxycarbamoyl)-1-(4-[[2-(trifluoromethyl)quinolin-4-yl]methoxy]benzyl)cyclopropanecarboxylate [Mazzola 2008]; ethyl (1R,2S)-2-(hydroxycarbamoyl)-1-[4-[(2-methylquinolin-4-yl)methoxy]benzyl]cyclopropanecarboxylate [Mazzola 2008]; ethyl (1R,2S)-2-(hydroxycarbamoyl)-1-[4-[(2-phenylpyridin-4-yl)methoxy]benzyl]cyclopropanecarboxylate [Mazzola 2008]; ethyl (1R,2S)-2-(hydroxycarbamoyl)-1-[4-[(2-phenylquinolin-4-yl)methoxy]benzyl]cyclopropanecarboxylate [Mazzola 2008]; ethyl (1R,2S)-2-(hydroxycarbamoyl)-1-[4-[(2-pyridin-3-ylquinolin-4-yl)methoxy]benzyl]cyclopropanecarboxylate [Mazzola 2008]; 1-(2,2-dimethylpropanoyl)-N-hydroxy-4-[([4-[(2-methylquinolin-4-yl)methyl]phenyl]carbonyl)amino]pyrrolidine-3-carboxamide [Murumkar 2009]; 1-(2,2-dimethylpropanoyl)-N-hydroxy-4-[[([4-[(2-methylquinolin-4-yl)methoxy]phenyl]carbonyl)amino]methyl]piperidine-4-carboxamide [Murumkar 2009]; 1-(2,2-dimethylpropyl)-N-hydroxy-4-[([4-[(2-methylquinolin-4-yl)methyl]phenyl]carbonyl)amino]pyrrolidine-3-carboxamide [Murumkar 2009]; 1-(butylsulfonyl)-N-hydroxy-4-[([4-[(2-methylquinolin-4-yl)methyl]phenyl]carbonyl)amino]pyrrolidine-3-carboxamide [Murumkar 2009]; 1-but-2-yn-1-yl-N-hydroxy-4-[([4-[(2-methylquinolin-4-yl)methyl]phenyl]carbonyl)amino]pyrrolidine-3-carboxamide [Murumkar 2009]; 3-([[4-(1,3-dihydrofuro[3,4-b]quinolin-9-ylmethyl)phenyl]carbonyl]amino)-N-hydroxytetrahydro-2H-pyran-2-carboxamide [Murumkar 2009]; 3-([[4-(2,3-dihydro-1H-cyclopenta[b]quinolin-9-ylmethyl)phenyl]carbonyl]amino)-N-hydroxytetrahydro-2H-pyran-2-carboxamide [Murumkar 2009]; 3-([[4-(2,3-dihydrofuro[2,3-b]quinolin-4-ylmethyl)phenyl]carbonyl]amino)-N-hydroxytetrahydro-2H-pyran-2-carboxamide [Murumkar 2009]; 3-[([4-[(2,3-dimethylquinolin-4-yl)methyl]phenyl]carbonyl)amino]-N-hydroxytetrahydro-2H-pyran-2-carboxamide [Murumkar 2009]; 3-[([4-[(2-cyclopropylquinolin-4-yl)methyl]phenyl]carbonyl)amino]-N-hydroxytetrahydro-2H-pyran-2-carboxamide [Murumkar 2009]; 3-[([4-[(2-ethylquinolin-4-yl)methyl]phenyl]carbonyl)amino]-N-hydroxytetrahydro-2H-pyran-2-carboxamide [Murumkar 2009]; 3-[([4-[(3-ethyl-2-methylquinolin-4-yl)methyl]phenyl]carbonyl)amino]-N-hydroxytetrahydro-2H-pyran-2-carboxamide [Murumkar 2009]
Inhibitors (-) in Homo sapiens: 3-[4-[2-(hydroxyamino)-2-oxoethyl]-4-[([4-[(2-methylquinolin-4-yl)methoxy]phenyl]carbonyl)amino]piperidin-1-yl]propanoic acid [Murumkar 2009]; 3-[[(4-[[2-(dimethylamino)quinolin-4-yl]methyl]phenyl)carbonyl]amino]-N-hydroxytetrahydro-2H-pyran-2-carboxamide [Murumkar 2009]; 4-[2-(hydroxyamino)-2-oxoethyl]-N,N-dimethyl-4-[([4-[(2-methylquinolin-4-yl)methoxy]phenyl]carbonyl)amino]piperidine-1-carboxamide [Murumkar 2009]; methyl 3-(hydroxycarbamoyl)-4-[([4-[(2-methylquinolin-4-yl)methyl]phenyl]carbonyl)amino]pyrrolidine-1-carboxylate [Murumkar 2009]; N-hydroxy-1-(2-methylpropyl)-4-[([4-[(2-methylquinolin-4-yl)methyl]phenyl]carbonyl)amino]pyrrolidine-3-carboxamide [Murumkar 2009]; N-hydroxy-1-methyl-4-[([4-[(2-methylquinolin-4-yl)methyl]phenyl]carbonyl)amino]pyrrolidine-3-carboxamide [Murumkar 2009]; N-hydroxy-3-[([4-[(2-morpholin-4-ylquinolin-4-yl)methyl]phenyl]carbonyl)amino]tetrahydro-2H-pyran-2-carboxamide [Murumkar 2009]; N-hydroxy-3-[([4-[(3-methylquinolin-4-yl)methyl]phenyl]carbonyl)amino]tetrahydro-2H-pyran-2-carboxamide [Murumkar 2009]; N-hydroxy-3-[[(4-[[2-(trifluoromethyl)quinolin-4-yl]methyl]phenyl)carbonyl]amino]tetrahydro-2H-pyran-2-carboxamide [Murumkar 2009]; N-hydroxy-4-[([4-[(2-methylquinolin-4-yl)methoxy]phenyl]carbonyl)amino]pyrrolidine-3-carboxamide [Murumkar 2009]; N-hydroxy-4-[([4-[(2-methylquinolin-4-yl)methyl]phenyl]carbonyl)amino]-1-prop-2-yn-1-ylpyrrolidine-3-carboxamide [Murumkar 2009]; N-hydroxy-4-[([4-[(2-methylquinolin-4-yl)methyl]phenyl]carbonyl)amino]tetrahydro-2H-pyran-4-carboxamide [Murumkar 2009]; N-hydroxy-4-[([4-[(2-methylquinolin-4-yl)methyl]phenyl]carbonyl)amino]tetrahydrofuran-3-carboxamide [Murumkar 2009]; N-hydroxy-4-[([4-[(2-methylquinolin-4-yl)oxy]phenyl]carbonyl)amino]pyrrolidine-3-carboxamide [Murumkar 2009]; N-hydroxy-4-[[([4-[(2-methylquinolin-4-yl)methoxy]phenyl]carbonyl)amino]methyl]-1-(methylsulfonyl)piperidine-4-carboxamide [Murumkar 2009]; N-hydroxy-4-[[([4-[(2-methylquinolin-4-yl)methoxy]phenyl]carbonyl)amino]methyl]-1-propylpiperidine-4-carboxamide [Murumkar 2009]; N-hydroxy-4-[[([4-[(2-methylquinolin-4-yl)methoxy]phenyl]carbonyl)amino]methyl]piperidine-4-carboxamide [Murumkar 2009]; N-hydroxy-4-[[([4-[(2-methylquinolin-4-yl)methoxy]phenyl]carbonyl)amino]methyl]tetrahydro-2H-pyran-4-carboxamide [Murumkar 2009]; N-[1-(1,1-dimethylprop-2-yn-1-yl)-4-[2-(hydroxyamino)-2-oxoethyl]piperidin-4-yl]-4-[(2-methylquinolin-4-yl)methoxy]benzamide [Murumkar 2009]; N-[1-(2,2-dimethylpropanoyl)-4-[2-(hydroxyamino)-2-oxoethyl]piperidin-4-yl]-4-[(2-methylquinolin-4-yl)methoxy]benzamide [Murumkar 2009]
Inhibitors (-) in Homo sapiens: N-[1-(2,2-dimethylpropyl)-4-[2-(hydroxyamino)-2-oxoethyl]piperidin-4-yl]-4-[(2-methylquinolin-4-yl)methoxy]benzamide [Murumkar 2009]; N-[1-(2-fluoroethyl)-4-[2-(hydroxyamino)-2-oxoethyl]piperidin-4-yl]-4-[(2-methylquinolin-4-yl)methoxy]benzamide [Murumkar 2009]; N-[1-(3,3-dimethylbutanoyl)-4-[2-(hydroxyamino)-2-oxoethyl]piperidin-4-yl]-4-[(2-methylquinolin-4-yl)methoxy]benzamide [Murumkar 2009]; N-[1-(4,5-dihydro-1,3-thiazol-2-yl)-4-[2-(hydroxyamino)-2-oxoethyl]piperidin-4-yl]-4-[(2-methylquinolin-4-yl)methoxy]benzamide [Murumkar 2009]; N-[1-acetyl-4-[2-(hydroxyamino)-2-oxoethyl]piperidin-4-yl]-4-[(2-methylquinolin-4-yl)methoxy]benzamide [Murumkar 2009]; N-[1-ethyl-4-[2-(hydroxyamino)-2-oxoethyl]piperidin-4-yl]-4-[(2-methylquinolin-4-yl)methoxy]benzamide [Murumkar 2009]; N-[1-tert-butyl-4-[2-(hydroxyamino)-2-oxoethyl]piperidin-4-yl]-4-[(2-methylquinolin-4-yl)methoxy]benzamide [Murumkar 2009]; N-[1-[2-(ethylsulfonyl)ethyl]-4-[2-(hydroxyamino)-2-oxoethyl]piperidin-4-yl]-4-[(2-methylquinolin-4-yl)methoxy]benzamide [Murumkar 2009]; N-[1-[2-(hydroxyamino)-2-oxoethyl]cyclohexyl]-4-[(2-methylquinolin-4-yl)methoxy]benzamide [Murumkar 2009]; N-[2-(hydroxycarbamoyl)cyclopentyl]-4-[(2-methylquinolin-4-yl)methyl]benzamide [Murumkar 2009]; N-[4-[2-(hydroxyamino)-2-oxoethyl]-1-(2-methylpropanoyl)piperidin-4-yl]-4-[(2-methylquinolin-4-yl)methoxy]benzamide [Murumkar 2009]; N-[4-[2-(hydroxyamino)-2-oxoethyl]-1-(3-methylbutanoyl)piperidin-4-yl]-4-[(2-methylquinolin-4-yl)methoxy]benzamide [Murumkar 2009]; N-[4-[2-(hydroxyamino)-2-oxoethyl]-1-(methylsulfonyl)piperidin-4-yl]-4-[(2-methylquinolin-4-yl)methoxy]benzamide [Murumkar 2009]; N-[4-[2-(hydroxyamino)-2-oxoethyl]-1-methylpiperidin-4-yl]-4-[(2-methylquinolin-4-yl)methoxy]benzamide [Murumkar 2009]; N-[4-[2-(hydroxyamino)-2-oxoethyl]-1-phenylpiperidin-4-yl]-4-[(2-methylquinolin-4-yl)methoxy]benzamide [Murumkar 2009]; N-[4-[2-(hydroxyamino)-2-oxoethyl]-1-propanoylpiperidin-4-yl]-4-[(2-methylquinolin-4-yl)methoxy]benzamide [Murumkar 2009]; N-[4-[2-(hydroxyamino)-2-oxoethyl]-1-propylpiperidin-4-yl]-4-[(2-methylquinolin-4-yl)methoxy]benzamide [Murumkar 2009]; N-[4-[2-(hydroxyamino)-2-oxoethyl]-1-[2-(methylsulfonyl)ethyl]piperidin-4-yl]-4-[(2-methylquinolin-4-yl)methoxy]benzamide [Murumkar 2009]; N-[4-[2-(hydroxyamino)-2-oxoethyl]tetrahydro-2H-pyran-4-yl]-4-[(2-methylquinolin-4-yl)methoxy]benzamide [Murumkar 2009]; N-[4-[2-(hydroxyamino)-2-oxoethyl]tetrahydro-2H-pyran-4-yl]-4-[(2-methylquinolin-4-yl)methyl]benzamide [Murumkar 2009]
Inhibitors (-) in Homo sapiens: N-[[1-(hydroxycarbamoyl)cyclohexyl]methyl]-4-[(2-methylquinolin-4-yl)methoxy]benzamide [Murumkar 2009]; tert-butyl 3-(hydroxycarbamoyl)-4-[([4-[(2-methylquinolin-4-yl)oxy]phenyl]carbonyl)amino]pyrrolidine-1-carboxylate [Murumkar 2009]; tert-butyl 3-[4-[2-(hydroxyamino)-2-oxoethyl]-4-[([4-[(2-methylquinolin-4-yl)methoxy]phenyl]carbonyl)amino]piperidin-1-yl]propanoate [Murumkar 2009]; tert-butyl 4-(hydroxycarbamoyl)-4-[[([4-[(2-methylquinolin-4-yl)methoxy]phenyl]carbonyl)amino]methyl]piperidine-1-carboxylate [Murumkar 2009]; (1R,2R)-2-(3-phenoxylphenyl)-2-trans-carbomethoxylcyclopropane hydroxamic acid [Zhu 2008]; (1R,2R)-2-trans-carboisopropoxyl-2-[3-(2-methylquinolin-4-yl)methoxylphenyl]cyclopropane hydroxyamic acid [Zhu 2008]; (1R,2R)-2-trans-N-benzylaminocarbonyl-2-[3-(2-methylquinolin-4-yl)methoxylphenyl]cyclopropane hydroxyamic acid [Zhu 2008]; (1R,2R)-2-[3-(3,4-dichlorobenzyloxy)phenyl]-2-trans-carbomethoxylcyclopropane hydroxamic acid [Zhu 2008]; (1R,2R)-N-hydroxy-2-[(4-methylpiperazin-1-yl)carbonyl]-2-[3-[(2-methylquinolin-4-yl)methoxy]phenyl]cyclopropanecarboxamide [Zhu 2008]; (1R,2R)-N1-benzyl-N2-hydroxy-N1-methyl-1-[3-[(2-methylquinolin-4-yl)methoxy]phenyl]cyclopropane-1,2-dicarboxamide [Zhu 2008]; (1R,2R)-N1-cyclohexyl-N2-hydroxy-1-[3-[(2-methylquinolin-4-yl)methoxy]phenyl]cyclopropane-1,2-dicarboxamide [Zhu 2008]; (1R,2R)-N2-hydroxy-1-[3-[(2-methylquinolin-4-yl)methoxy]phenyl]-N1-phenylcyclopropane-1,2-dicarboxamide [Zhu 2008]; (1R,2R)-N2-hydroxy-N1,N1-dimethyl-1-[3-[(2-methylquinolin-4-yl)methoxy]phenyl]cyclopropane-1,2-dicarboxamide [Zhu 2008]; (1R,2R)-N2-hydroxy-N1-methyl-1-[3-[(2-methylquinolin-4-yl)methoxy]phenyl]cyclopropane-1,2-dicarboxamide [Zhu 2008]; (1R,2S)-1-[4-(benzyloxy)benzyl]-N2-hydroxycyclopropane-1,2-dicarboxamide [Zhu 2008]; (1R,2S)-1-[4-(but-2-yn-1-yloxy)benzyl]-N2-hydroxycyclopropane-1,2-dicarboxamide [Zhu 2008]; (1R,2S)-N2-hydroxy-N1,N1-dimethyl-1-[4-[(2-methylquinolin-4-yl)methoxy]benzyl]cyclopropane-1,2-dicarboxamide [Zhu 2008]; (1R,2S)-N2-hydroxy-N1-methyl-1-[4-[(2-methylquinolin-4-yl)methoxy]benzyl]cyclopropane-1,2-dicarboxamide [Zhu 2008]; (1S,2R)-N-hydroxy-2-{4-[(2-imino-1,2-dihydroquinolin-4-yl)methoxy]benzyl}-2-(methoxycarbonyl)cyclopropanecarboximidic acid [Zhu 2008]; 1-methylethyl (1R,2R)-2-(hydroxycarbamoyl)-1-[3-[(2-methylquinolin-4-yl)methoxy]phenyl]cyclopropanecarboxylate [Zhu 2008]; 2-(3-benzyloxyphenyl)-2-trans-carbomethoxylcyclopropane hydroxyamic acid [Zhu 2008]; 2-[3-(2-methylquinolin-4-yl)methoxylphenyl]-2-trans-carboxamidocyclopropane hydroxyamic acid [Zhu 2008]
Inhibitors (-) in Homo sapiens: 2-[3-(2-methylquinolin-4-yl)methoxyphenyl]-2-trans-carbomethoxylcyclopropane hydroxyamic acid [Zhu 2008]; ethyl (1R,2R)-2-(hydroxycarbamoyl)-1-[3-[(2-methylquinolin-4-yl)methoxy]phenyl]cyclopropanecarboxylate [Zhu 2008]; ethyl (1R,2S)-2-(hydroxycarbamoyl)-1-(4-phenoxybenzyl)cyclopropanecarboxylate [Zhu 2008]; methyl (1R,2R)-1-[3-(2-[3-[(1Z)-buta-1,3-dien-1-yl]phenyl]ethoxy)phenyl]-2-(hydroxycarbamoyl)cyclopropanecarboxylate [Zhu 2008]; methyl (1R,2R)-1-[3-(benzyloxy)phenyl]-2-(hydroxycarbamoyl)cyclopropanecarboxylate [Zhu 2008]; methyl (1R,2R)-1-[3-(but-2-yn-1-yloxy)phenyl]-2-(hydroxycarbamoyl)cyclopropanecarboxylate [Zhu 2008]; methyl (1R,2R)-1-[3-(cyclohexylmethoxy)phenyl]-2-(hydroxycarbamoyl)cyclopropanecarboxylate [Zhu 2008]; methyl (1R,2R)-1-[3-[(4-chlorobenzyl)oxy]phenyl]-2-(hydroxycarbamoyl)cyclopropanecarboxylate [Zhu 2008]; methyl (1R,2R)-2-(hydroxycarbamoyl)-1-(3-methoxyphenyl)cyclopropanecarboxylate [Zhu 2008]; methyl (1R,2R)-2-(hydroxycarbamoyl)-1-(3-[[3-(trifluoromethyl)benzyl]oxy]phenyl)cyclopropanecarboxylate [Zhu 2008]; methyl (1R,2R)-2-(hydroxycarbamoyl)-1-(3-[[4-(trifluoromethyl)benzyl]oxy]phenyl)cyclopropanecarboxylate [Zhu 2008]; methyl (1R,2R)-2-(hydroxycarbamoyl)-1-[3-(2-methylphenoxy)phenyl]cyclopropanecarboxylate [Zhu 2008]; methyl (1R,2R)-2-(hydroxycarbamoyl)-1-[3-(2-naphthalen-2-ylethoxy)phenyl]cyclopropanecarboxylate [Zhu 2008]; methyl (1R,2R)-2-(hydroxycarbamoyl)-1-[3-(2-phenylethoxy)phenyl]cyclopropanecarboxylate [Zhu 2008]; methyl (1R,2R)-2-(hydroxycarbamoyl)-1-[3-(4-methylphenoxy)phenyl]cyclopropanecarboxylate [Zhu 2008]; methyl (1R,2R)-2-(hydroxycarbamoyl)-1-[3-(naphthalen-2-ylmethoxy)phenyl]cyclopropanecarboxylate [Zhu 2008]; methyl (1R,2R)-2-(hydroxycarbamoyl)-1-[3-(naphthalen-2-yloxy)phenyl]cyclopropanecarboxylate [Zhu 2008]; methyl (1R,2R)-2-(hydroxycarbamoyl)-1-[3-[(3-methoxybenzyl)oxy]phenyl]cyclopropanecarboxylate [Zhu 2008]; methyl (1R,2S)-1-[4-(benzyloxy)benzyl]-2-(hydroxycarbamoyl)cyclopropanecarboxylate [Zhu 2008]; methyl (1R,2S)-1-[4-(but-2-yn-1-yloxy)benzyl]-2-(hydroxycarbamoyl)cyclopropanecarboxylate [Zhu 2008]; methyl (1R,2S)-1-[4-(cyclohexylmethoxy)benzyl]-2-(hydroxycarbamoyl)cyclopropanecarboxylate [Zhu 2008]; methyl (1R,2S)-1-[4-[(2-chlorobenzyl)oxy]benzyl]-2-(hydroxycarbamoyl)cyclopropanecarboxylate [Zhu 2008]; methyl (1R,2S)-1-[4-[(3,4-dichlorobenzyl)oxy]benzyl]-2-(hydroxycarbamoyl)cyclopropanecarboxylate [Zhu 2008]; methyl (1R,2S)-2-(hydroxycarbamoyl)-1-[4-(2-naphthalen-1-ylethoxy)benzyl]cyclopropanecarboxylate [Zhu 2008]
Inhibitors (-) in Homo sapiens: methyl (1R,2S)-2-(hydroxycarbamoyl)-1-[4-(2-naphthalen-2-ylethoxy)benzyl]cyclopropanecarboxylate [Zhu 2008]; N-[(4S,5S,7R)-2-[7-(1-benzylpiperidin-4-yl)]methylcarbamoyl-5-hydroxy-2-methyloct-4-yl]-N'-[(R)-1-(4-fluorophenyl)ethyl]-5-[methyl(methylsulfonyl)amino]isophthalamide [Zhu 2008]; TAPI-1 [Hung 2008, Groth 2016]; EDTA (1 mM, treatment of cells dramatically inhibits shedding of shedding of FcalphaR, i.e. Fc receptor for immunoglobulin A) [Peng 2010]; EGTA (1 mM, treatment of cells dramatically inhibits shedding of shedding of FcalphaR, i.e. Fc receptor for immunoglobulin A) [Peng 2010]; GM6001 (broad-spectrum metalloproteinase inhibitor, treatment of cells dramatically inhibits shedding of shedding of FcalphaR, i.e. Fc receptor for immunoglobulin A) [Peng 2010]; GW280264X blocks ADAM10 and ADAM17 activity similarly [Yin 2009]; N-[4-(hydroxyamino)-4-oxo-2-(phenylsulfanyl)butyl]-3-(naphthalen-2-yl)-L-alanyl-N-(2-{[(benzyloxy)carbonyl]amino}ethyl)-L-alaninamide (peptidomimetic inhibitor, 54.5% inhibition in in vitro lipopolysaccharide cytotoxicity tests, inhibitory activity in vivo by measuring the expression of mTNFalpha) [Feng 2009]; N-[4-(hydroxyamino)-4-oxo-2-(phenylsulfanyl)butyl]-L-phenylalanyl-N-(2-{[(benzyloxy)carbonyl]amino}ethyl)-L-alaninamide (peptidomimetic inhibitor, 54.5% inhibition in in vitro lipopolysaccharide cytotoxicity tests) [Feng 2009]; N-[4-(hydroxyamino)-4-oxo-2-(propan-2-ylsulfanyl)butyl]-L-phenylalanyl-N-(2-{[(benzyloxy)carbonyl]amino}ethyl)-L-alaninamide (peptidomimetic inhibitor, 27.3% inhibition in in vitro lipopolysaccharide cytotoxicity tests, molecular docking studies) [Feng 2009]; Ro32-7315 (inhibitor specific for ADAM17, blocks shedding of CD30 antigen from cell membrane and a simultaneous release of soluble CD30) [Vahdat 2010]; (5R)-5-(2',4'-difluorobiphenyl-4-yl)-5-[(6-fluoro-1-oxo-1,3-dihydro-2H-isoindol-2-yl)methyl]imidazolidine-2,4-dione [Yu 2010]; (5R)-5-(4'-chlorobiphenyl-4-yl)-5-[(6-methoxy-1-oxo-1,3-dihydro-2H-isoindol-2-yl)methyl]imidazolidine-2,4-dione [Yu 2010]; (5R)-5-[(6-fluoro-1-oxo-1,3-dihydro-2H-isoindol-2-yl)methyl]-5-[2'-(1-methyl-1H-tetrazol-5-yl)biphenyl-4-yl]imidazolidine-2,4-dione [Yu 2010]; (5R)-5-[(6-fluoro-1-oxo-1,3-dihydro-2H-isoindol-2-yl)methyl]-5-[4'-(trifluoromethyl)biphenyl-4-yl]imidazolidine-2,4-dione [Yu 2010]; (5R)-5-[(6-fluoro-1-oxo-1,3-dihydro-2H-isoindol-2-yl)methyl]-5-[4-(6-oxo-1,6-dihydropyridin-3-yl)phenyl]imidazolidine-2,4-dione [Yu 2010]; (5R)-5-[(6-fluoro-1-oxo-1,3-dihydro-2H-isoindol-2-yl)methyl]-5-[4-(pyridin-3-yl)phenyl]imidazolidine-2,4-dione [Yu 2010]
Inhibitors (-) in Homo sapiens: (5R)-5-[(6-fluoro-1-oxo-1,3-dihydro-2H-isoindol-2-yl)methyl]-5-[4-(quinolin-6-yl)phenyl]imidazolidine-2,4-dione [Yu 2010]; (5R)-5-[(6-methoxy-1-oxo-1,3-dihydro-2H-isoindol-2-yl)methyl]-5-[3'-(2-methyl-1,3-thiazol-4-yl)biphenyl-4-yl]imidazolidine-2,4-dione [Yu 2010]; (5R)-5-[(6-methoxy-1-oxo-1,3-dihydro-2H-isoindol-2-yl)methyl]-5-[4'-(1H-pyrazol-3-yl)biphenyl-4-yl]imidazolidine-2,4-dione [Yu 2010]; (5R)-5-[(6-methoxy-1-oxo-1,3-dihydro-2H-isoindol-2-yl)methyl]-5-[4-(1,3-thiazol-2-yl)phenyl]imidazolidine-2,4-dione [Yu 2010]; (5R)-5-[(6-methoxy-1-oxo-1,3-dihydro-2H-isoindol-2-yl)methyl]-5-[4-(1-methyl-1H-pyrazol-4-yl)phenyl]imidazolidine-2,4-dione [Yu 2010]; (5R)-5-[(6-methoxy-1-oxo-1,3-dihydro-2H-isoindol-2-yl)methyl]-5-[4-(1-methyl-1H-pyrrolo[2,3-c]pyridin-5-yl)phenyl]imidazolidine-2,4-dione [Yu 2010]; (5R)-5-[(6-methoxy-1-oxo-1,3-dihydro-2H-isoindol-2-yl)methyl]-5-[4-(2-methyl-2H-indazol-6-yl)phenyl]imidazolidine-2,4-dione [Yu 2010]; (5R)-5-[(6-methoxy-1-oxo-1,3-dihydro-2H-isoindol-2-yl)methyl]-5-[4-(2-methylpyridin-4-yl)phenyl]imidazolidine-2,4-dione [Yu 2010]; (5R)-5-[(6-methoxy-1-oxo-1,3-dihydro-2H-isoindol-2-yl)methyl]-5-[4-(3-phenyl-1,2-oxazol-5-yl)phenyl]imidazolidine-2,4-dione [Yu 2010]; (5R)-5-[(6-methoxy-1-oxo-1,3-dihydro-2H-isoindol-2-yl)methyl]-5-[4-(4-methyl-2,5-dioxoimidazolidin-4-yl)phenyl]imidazolidine-2,4-dione (non-preferred name) [Yu 2010]; (5R)-5-[(6-methoxy-1-oxo-1,3-dihydro-2H-isoindol-2-yl)methyl]-5-[4-(pyrazin-2-yl)phenyl]imidazolidine-2,4-dione [Yu 2010]; (5R)-5-[(6-methoxy-1-oxo-1,3-dihydro-2H-isoindol-2-yl)methyl]-5-[4-(pyridin-2-yl)phenyl]imidazolidine-2,4-dione [Yu 2010]; (5R)-5-[(6-methoxy-1-oxo-1,3-dihydro-2H-isoindol-2-yl)methyl]-5-[4-(pyridin-3-yl)phenyl]imidazolidine-2,4-dione [Yu 2010]; (5R)-5-[(6-methoxy-1-oxo-1,3-dihydro-2H-isoindol-2-yl)methyl]-5-[4-(pyridin-4-yl)phenyl]imidazolidine-2,4-dione [Yu 2010]; (5R)-5-[(6-methoxy-1-oxo-1,3-dihydro-2H-isoindol-2-yl)methyl]-5-[4-(pyrimidin-5-yl)phenyl]imidazolidine-2,4-dione [Yu 2010]; (5R)-5-[4-(2-aminopyridin-4-yl)phenyl]-5-[(6-methoxy-1-oxo-1,3-dihydro-2H-isoindol-2-yl)methyl]imidazolidine-2,4-dione [Yu 2010]; (5R)-5-[4-(3,5-dimethyl-1,2-oxazol-4-yl)phenyl]-5-[(6-fluoro-1-oxo-1,3-dihydro-2H-isoindol-2-yl)methyl]imidazolidine-2,4-dione [Yu 2010]; (5R)-5-[4-(5-chloro-6-oxo-1,6-dihydropyridin-3-yl)phenyl]-5-[(6-fluoro-1-oxo-1,3-dihydro-2H-isoindol-2-yl)methyl]imidazolidine-2,4-dione [Yu 2010]; (5S)-5-(4-fluorophenyl)-5-[(6-methoxy-1-oxo-1,3-dihydro-2H-isoindol-2-yl)methyl]imidazolidine-2,4-dione [Yu 2010]
Inhibitors (-) in Homo sapiens: 4'-[(4R)-4-[(6-methoxy-1-oxo-1,3-dihydro-2H-isoindol-2-yl)methyl]-2,5-dioxoimidazolidin-4-yl]biphenyl-4-carboxamide [Yu 2010]; 5-[(5-methoxy-3-oxo-1,3-dihydro-2H-indazol-2-yl)methyl]-5-phenylimidazolidine-2,4-dione [Yu 2010]; 5-[(6-fluoro-1-oxo-1,3-dihydro-2H-isoindol-2-yl)methyl]-5-(2-phenoxyphenyl)imidazolidine-2,4-dione [Yu 2010]; 5-[(6-fluoro-1-oxo-1,3-dihydro-2H-isoindol-2-yl)methyl]-5-(3-phenoxyphenyl)imidazolidine-2,4-dione [Yu 2010]; 5-[(6-fluoro-1-oxo-1,3-dihydro-2H-isoindol-2-yl)methyl]-5-[4-(2-oxopyrrolidin-1-yl)phenyl]imidazolidine-2,4-dione [Yu 2010]; 5-[(6-methoxy-1-oxo-1,3-dihydro-2H-isoindol-2-yl)methyl]-5-[4-(morpholin-4-yl)phenyl]imidazolidine-2,4-dione [Yu 2010]; 5-[(6-methoxy-1-oxo-1,3-dihydro-2H-isoindol-2-yl)methyl]-5-[4-(pyridin-4-yloxy)phenyl]imidazolidine-2,4-dione [Yu 2010]; 5-[(6-methoxy-1-oxo-1,3-dihydro-2H-isoindol-2-yl)methyl]-5-[4-(pyrrolidin-1-ylcarbonyl)phenyl]imidazolidine-2,4-dione [Yu 2010]; 5-[4-(cyclopentyloxy)phenyl]-5-[(6-methoxy-1-oxo-1,3-dihydro-2H-isoindol-2-yl)methyl]imidazolidine-2,4-dione [Yu 2010]; 5-[4-(isoquinolin-7-yloxy)phenyl]-5-[(6-methoxy-1-oxo-1,3-dihydro-2H-isoindol-2-yl)methyl]imidazolidine-2,4-dione [Yu 2010]; methyl 4'-[(4R)-4-[(6-methoxy-1-oxo-1,3-dihydro-2H-isoindol-2-yl)methyl]-2,5-dioxoimidazolidin-4-yl]biphenyl-4-carboxylate [Yu 2010]; GM6001 (poor inhibitive effectiveness on TACE) [Zhao 2011]; N-hydroxy-2-(2-oxo-2H-chromen-3-yl)acetamide [Zhao 2011]; 4-(2-butylbenzyl)-5-(4-hydroxybenzyl)-1-[1-(2-[[6-(4-hydroxybenzyl)-2,3-dioxopiperazin-1-yl]methyl]pyrrolidin-1-yl)-3-(naphthalen-2-yl)propan-2-yl]piperazine-2,3-dione (synthesis of the specific inhibitor, overview) [Kuruppu 2014]; 4-(cyclopentylmethyl)-5-(4-hydroxybenzyl)-1-[1-(2-[[6-(4-hydroxybenzyl)-2,3-dioxopiperazin-1-yl]methyl]pyrrolidin-1-yl)-3-(naphthalen-2-yl)propan-2-yl]piperazine-2,3-dione (synthesis of the specific inhibitor, overview) [Kuruppu 2014]; methyl (6S,7S)-7-(hydroxycarbamoyl)-6-(4-phenylpiperazin-1-ylcarbonyl)-5-azaspiro[2.5]octane-5-carboxylate (i.e. INCB7839, selective inhibitor of endopeptidases ADAM-10 and ADAM-17) [Wang 2013]; (5S)-4-(cyclopentylmethyl)-5-(4-hydroxybenzyl)-1-[(2S)-1-(2-[[(6S)-6-(4-hydroxybenzyl)-2,3-dioxopiperazin-1-yl]methyl]pyrrolidin-1-yl)-3-(naphthalen-2-yl)propan-2-yl]piperazine-2,3-dione (90% inhibition at 0.04 mM) [Minond 2012]; (5S)-5-(4-hydroxybenzyl)-1-[(2S)-1-(2-[[(6S)-6-(4-hydroxybenzyl)-2,3-dioxopiperazin-1-yl]methyl]pyrrolidin-1-yl)-3-(naphthalen-2-yl)propan-2-yl]-4-[2-(tricyclo[3.3.1.13,7]dec-1-yl)ethyl]piperazine-2,3-dione (95% inhibition at 0.04 mM) [Minond 2012]
Inhibitors (-) in Homo sapiens: 1-[1-[2-[(2,3-dioxo-6-propylpiperazin-1-yl)methyl]pyrrolidin-1-yl]-3-(4-hydroxyphenyl)propan-2-yl]-5-(4-hydroxybenzyl)-4-[3-adamantylpropyl]piperazine-2,3-dione [Minond 2012]; 1-[1-[2-[(2,3-dioxo-6-propylpiperazin-1-yl)methyl]pyrrolidin-1-yl]-3-(naphthalen-2-yl)propan-2-yl]-5-(4-hydroxybenzyl)-4-[3-adamantylpropyl]piperazine-2,3-dione [Minond 2012]; 4-(2-butylbenzyl)-1-[1-[2-[(2,3-dioxo-6-propylpiperazin-1-yl)methyl]pyrrolidin-1-yl]-3-(4-hydroxyphenyl)propan-2-yl]-5-(4-hydroxybenzyl)piperazine-2,3-dione [Minond 2012]; 4-(2-butylbenzyl)-1-[1-[2-[(2,3-dioxo-6-propylpiperazin-1-yl)methyl]pyrrolidin-1-yl]-3-(naphthalen-2-yl)propan-2-yl]-5-(4-hydroxybenzyl)piperazine-2,3-dione [Minond 2012]; 4-(2-butylbenzyl)-5-(4-hydroxybenzyl)-1-[1-(2-[[6-(4-hydroxybenzyl)-2,3-dioxopiperazin-1-yl]methyl]pyrrolidin-1-yl)-3-(4-hydroxyphenyl)propan-2-yl]piperazine-2,3-dione [Minond 2012]; 4-(2-butylbenzyl)-5-(4-hydroxybenzyl)-1-[1-(2-[[6-(4-hydroxybenzyl)-2,3-dioxopiperazin-1-yl]methyl]pyrrolidin-1-yl)-3-(naphthalen-2-yl)propan-2-yl]piperazine-2,3-dione (design and synthesis of the specific inhibitor, overview) [Minond 2012]; 4-(cyclopentylmethyl)-1-[1-[2-[(2,3-dioxo-6-propylpiperazin-1-yl)methyl]pyrrolidin-1-yl]-3-(4-hydroxyphenyl)propan-2-yl]-5-(4-hydroxybenzyl)piperazine-2,3-dione [Minond 2012]; 4-(cyclopentylmethyl)-1-[1-[2-[(2,3-dioxo-6-propylpiperazin-1-yl)methyl]pyrrolidin-1-yl]-3-(naphthalen-2-yl)propan-2-yl]-5-(4-hydroxybenzyl)piperazine-2,3-dione [Minond 2012]; 4-(cyclopentylmethyl)-5-(4-hydroxybenzyl)-1-[1-(2-[[6-(4-hydroxybenzyl)-2,3-dioxopiperazin-1-yl]methyl]pyrrolidin-1-yl)-3-(4-hydroxyphenyl)propan-2-yl]piperazine-2,3-dione [Minond 2012]; 4-(cyclopentylmethyl)-5-(4-hydroxybenzyl)-1-[1-(2-[[6-(4-hydroxybenzyl)-2,3-dioxopiperazin-1-yl]methyl]pyrrolidin-1-yl)-3-(naphthalen-2-yl)propan-2-yl]piperazine-2,3-dione (design and synthesis of the specific inhibitor, overview) [Minond 2012]; 5-(4-hydroxybenzyl)-1-[1-(2-[[6-(4-hydroxybenzyl)-2,3-dioxopiperazin-1-yl]methyl]pyrrolidin-1-yl)-3-(4-hydroxyphenyl)propan-2-yl]-4-[3-adamantylpropyl]piperazine-2,3-dione [Minond 2012]; 5-(4-hydroxybenzyl)-1-[1-(2-[[6-(4-hydroxybenzyl)-2,3-dioxopiperazin-1-yl]methyl]pyrrolidin-1-yl)-3-(4-hydroxyphenyl)propan-2-yl]-4-[3-adamanylpropyl]piperazine-2,3-dione [Minond 2012]; 5-(4-hydroxybenzyl)-1-[1-(2-[[6-(4-hydroxybenzyl)-2,3-dioxopiperazin-1-yl]methyl]pyrrolidin-1-yl)-3-(naphthalen-2-yl)propan-2-yl]-4-[3-adamantylpropyl]piperazine-2,3-dione [Minond 2012]; secondary binding site (exosite) inhibitors provide a viable alternative to active site inhibitors, library screening and inhibitor design and synthesis, ADAM17 inhibition occurs via a non-zinc-binding mechanism, kinetic study, overview [Minond 2012]
Inhibitors (-) in Homo sapiens: GI254023X [Groth 2016]; PF-548 (selective inhibitor) [Shen 2018]; lomofungin (15% residual activity at 0.0125 mM, 6% residual activity at 0.05 mM, 0.03% residual activity at 0.1 mM) [Arai 2018]; TMI-1 (complete inhibition at 0.01 mM) [Arai 2018]; (5R)-4-(2-((1R,3R)-adamantan-1-yl)ethyl)-5-(4-hydroxybenzyl)-1-((2R)-1-(2-(((R)-6-(4-hydroxybenzyl)-2,3-dioxopiperazin-1-yl)-methyl)pyrrolidin-1-yl)-3-(naphthalen-2-yl)propan-2-yl)piperazine-2,3-dione [Knapinska 2015]; (5S)-1-((S)-1-((S)-2-(((S)-2,3-dioxo-6-propylpiperazin-1-yl)-methyl)pyrrolidin-1-yl)-3-(4-hydroxyphenyl)propan-2-yl)-5-(4-hydroxybenzyl)-4-(2-phenylbutyl)piperazine-2,3-dione [Knapinska 2015]; (R)-4-(2-((3R,5R,7R)-adamantan-1-yl)ethyl)-1-((S)-1-((S)-2-(((S)-2,3-dioxo-6-propylpiperazin-1-yl)methyl)pyrrolidin-1-yl)-3-(4-hydroxyphenyl)propan-2-yl)-5-(4-hydroxybenzyl)piperazine-2,3-dione [Knapinska 2015]; (R)-4-(2-((3R,5R,7R)-adamantan-1-yl)ethyl)-1-((S)-1-((S)-2-(((S)-2,3-dioxo-6-propylpiperazin-1-yl)methyl)pyrrolidin-1-yl)-3-(4-hydroxyphenyl)propan-2-yl)-5-(naphthalen-2-ylmethyl)piperazine-2,3-dione [Knapinska 2015]; (R)-4-(2-((3R,5R,7R)-adamantan-1-yl)ethyl)-1-((S)-1-(4-hydroxyphenyl)-3-((S)-2-(((R)-6-(naphthalen-2-ylmethyl)-2,3-dioxopiperazin-1-yl)methyl)pyrrolidin-1-yl)propan-2-yl)-5-(naphthalen-2-ylmethyl)piperazine-2,3-dione [Knapinska 2015]; (R)-4-(2-((3R,5R,7R)-adamantan-1-yl)ethyl)-5-(4-hydroxybenzyl)-1-((S)-1-(4-hydroxyphenyl)-3-((S)-2-(((R)-6-(naphthalen-2-ylmethyl)-2,3-dioxopiperazin-1-yl)methyl)pyrrolidin-1-yl)propan-2-yl)-piperazine-2,3-dione [Knapinska 2015]; (S)-1((R)-1((S)-2-(((S)-6-benzyl-2,3-dioxopiperazin-1-yl)methyl)-pyrrolidin-1-yl)-3-cyclohexylpropan-2-yl)-5-(4-hydroxybenzyl)-4-phenethylpiperazine-2,3-dione [Knapinska 2015]; (S)-4-((3S,5S,7S)-adamantan-1 -ylmethyl)-1-((S)-1-((S)-2-(((S)-2,3-dioxo-6-propylpiperazin-1-yl)methyl)pyrrolidin-1-yl)-3-(4-hydroxyphenyl)propan-2-yl)-5-(4-hydroxybenzyl)piperazine-2,3-dione [Knapinska 2015]; (S)-4-((4-(tert-butyl)cyclohexyl)methyl)-1-((S)-1-((S)-2-(((S)-2,3-dioxo-6-propylpiperazin-1-yl)methyl)pyrrolidin-1-yl)-3-(4-hydroxyphenyl)propan-2-yl)-5-(4-hydroxybenzyl)piperazine-2,3-dione [Knapinska 2015]; (S)-4-(2-((3S,5S,7S)-adamantan-1-yl)ethyl)-1-((S)-1-((S)-2-(((S)-2,3-dioxo-6-propylpiperazin-1-yl)methyl)pyrrolidin-1-yl)-3-(4-hydroxyphenyl)propan-2-yl)-5-(4-hydroxybenzyl)piperazine-2,3-dione [Knapinska 2015]; (S)-4-(2-((3S,5S,7S)-adamantan-1-yl)ethyl)-1-((S)-1-((S)-2-(((S)-2,3-dioxo-6-propylpiperazin-1-yl)methyl)pyrrolidin-1-yl)-3-(4-hydroxyphenyl)propan-2-yl)-5-(naphthalen-2-ylmethyl)piperazine-2,3-dione [Knapinska 2015]

Enzyme: EC 3.4.24.86: ADAM 17 endopeptidase.

References:
[Condon 2007] Condon, J.S.; Joseph-McCarthy, D.; Levin, J.I.; Lombart, H.; Lovering, F.E.; Sun, L.; Wang, W.; Xu, W.; Zhang, Y. Identification of potent and selective TACE inhibitors via the S1 pocket (2007), Bioorg. Med. Chem. Lett., 17, 34-39.
[Qu 2007] Qu, D.; Wang, Y.; Esmon, N.L.; Esmon, C.T. Regulated endothelial protein C receptor shedding is mediated by tumor necrosis factor-alpha converting enzyme/ADAM17 (2007), J. Thromb. Haemost., 5, 395-402.
[Ingram 2006] Ingram, R.N.; Orth, P.; Strickland, C.L.; Le, H.V.; Madison, V.; Beyer, B.M. Stabilization of the autoproteolysis of TNF-alpha converting enzyme (TACE) results in a novel crystal form suitable for structure-based drug design studies (2006), Protein Eng., 19, 155-161.
[Mazzola 2008] Mazzola, R.D.; Zhu, Z.; Sinning, L.; McKittrick, B.; Lavey, B.; Spitler, J.; Kozlowski, J.; Neng-Yang, S.; Zhou, G.; Guo, Z.; Orth, P.; Madison, V.; Sun, J.; Lundell, D.; Niu, X. Discovery of novel hydroxamates as highly potent tumor necrosis factor-alpha converting enzyme inhibitors, Part II Optimization of the S3 pocket (2008), Bioorg. Med. Chem. Lett., 18, 5809-5814.
[Murumkar 2009] Murumkar, P.R.; Gupta, S.D.; Zambre, V.P.; Giridhar, R.; Yadav, M.R. Development of predictive 3D-QSAR CoMFA and CoMSIA models for beta-aminohydroxamic acid-derived tumor necrosis factor-alpha converting enzyme inhibitors (2009), Chem. Biol. Drug Des., 73, 97-107.
[Zhu 2008] Zhu, Z.; Mazzola, R.; Sinning, L.; McKittrick, B.; Niu, X.; Lundell, D.; Sun, J.; Orth, P.; Guo, Z.; Madison, V.; Ingram, R.; Beyer, B.M. Discovery of novel hydroxamates as highly potent tumor necrosis factor-alpha converting enzyme inhibitors: Part I--discovery of two binding modes (2008), J. Med. Chem., 51, 725-736.
[Hung 2008] Hung, T.H.; Chen, S.F.; Hsieh, C.C.; Hsu, J.J.; Li, M.J.; Yeh, Y.L.; Hsieh, T.T. Tumor necrosis factor-alpha converting enzyme in the human placenta throughout gestation (2008), Reprod. Sci., 15, 195-209.
[Peng 2010] Peng, M.; Guo, S.; Yin, N.; Xue, J.; Shen, L.; Zhao, Q.; Zhang, W. Ectodomain shedding of Fcalpha receptor is mediated by ADAM10 and ADAM17 (2010), Immunology, 130, 83-91.
[Yin 2009] Yin, J.; Yu, F. ERK1/2 mediate wounding- and G-protein-coupled receptor ligands -induced EGFR activation via regulating ADAM17 and HB-EGF shedding (2009), Invest. Ophthalmol. Vis. Sci., 50, 132-139.
[Feng 2009] Feng, W.F.; Zhao, Y.B.; Huang, W.; Yang, Y.Z. Molecular modeling and biological effects of peptidomimetic inhibitors of TACE activity (2009), J. Enzyme Inhib. Med. Chem., 25, 459-466.
[Vahdat 2010] Vahdat, A.M.; Reiners, K.S.; Simhadri, V.L.; Eichenauer, D.A.; Boell, B.; Chalaris, A.; Simhadri, V.R.; Wiegmann, K.; Krell, H.W.; Rose-John, S.; Engert, A.; von Strandmann, E.P.; Hansen, H.P. TNF-alpha-converting enzyme (TACE/ADAM17)-dependent loss of CD30 induced by proteasome inhibition through reactive oxygen species (2010), Leukemia, 24, 51-57.
[Yu 2010] Yu, W.; Tong, L.; Kim, S.; Wong, M.; Chen, L.; Yang, D.; Shankar, B.; Lavey, B.; Zhou, G.; Kosinski, A.; Rizvi, R.; Li, D.; Feltz, R.; Piwinski, J.; Rosner, K.; Shih, N.; Siddiqui, M.; Guo, Z.; Orth, P.; Shah, H.; Sun, J.; Umland, S.; Lundell, D.; Niu, X. Biaryl substituted hydantoin compounds as TACE inhibitors (2010), Bioorg. Med. Chem. Lett., 20, 5286-5289.
[Zhao 2011] Zhao, Y.; Yu, J.; Gu, J.; Huang, W. The evaluation of inhibitive effectiveness of the tumour necrosis factor-alpha converting enzyme selective inhibitors by HPLC (2011), J. Enzyme Inhib. Med. Chem., 26, 181-187.
[Kuruppu 2014] Kuruppu, S.; Rajapakse, N.W.; Minond, D.; Smith, A.I. Production of soluble neprilysin by endothelial cells (2014), Biochem. Biophys. Res. Commun., 446, 423-427.
[Wang 2013] Wang, Y.; Wu, J.; Newton, R.; Bahaie, N.; Long, C.; Walcheck, B. ADAM17 cleaves CD16b (FcgammaRIIIb) in human neutrophils (2013), Biochim. Biophys. Acta, 1833, 680-685.
[Minond 2012] Minond, D.; Cudic, M.; Bionda, N.; Giulianotti, M.; Maida, L.; Houghten, R.; Fields, G. Discovery of novel inhibitors of a disintegrin and metalloprotease 17 (ADAM17) using glycosylated and non-glycosylated substrates (2012), J. Biol. Chem., 287, 36473-36487.
[Groth 2016] Groth, E.; Pruessmeyer, J.; Babendreyer, A.; Schumacher, J.; Pasqualon, T.; Dreymueller, D.; Higashiyama, S.; Lorenzen, I.; Groetzinger, J.; Cataldo, D.; Ludwig, A. Stimulated release and functional activity of surface expressed metalloproteinase ADAM17 in exosomes (2016), Biochim. Biophys. Acta, 1863, 2795-2808 .
[Shen 2018] Shen, M.; Hu, M.; Fedak, P.; Oudit, G.; Kassiri, Z. Cell-specific functions of ADAM17 regulate the progression of thoracic aortic aneurysm (2018), Circ. Res., 123, 372-388 .
[Arai 2018] Arai, J.; Goto, K.; Tanoue, Y.; Ito, S.; Muroyama, R.; Matsubara, Y.; Nakagawa, R.; Kaise, Y.; Lim, L.A.; Yoshida, H.; Kato, N. Enzymatic inhibition of MICA sheddase ADAM17 by lomofungin in hepatocellular carcinoma cells (2018), Int. J. Cancer, 143, 2575-2583 .
[Knapinska 2015] Knapinska, A.M.; Dreymuller, D.; Ludwig, A.; Smith, L.; Golubkov, V.; Sohail, A.; Fridman, R.; Giulianotti, M.; LaVoi, T.M.; Houghten, R.A.; Fields, G.B.; Minond, D. SAR studies of exosite-binding substrate-selective inhibitors of a disintegrin and metalloprotease 17 (ADAM17) and application as selective in vitro probes (2015), J. Med. Chem., 58, 5808-5824 .